artemetin
Homo sapiens, Comparative Toxicogenomics Database, MeSH C054132

Artemetin results in increased activity of protein:
- CYP3A4 (PMID 31756459)

Interactions in context:
- [artemetin results in increased activity of CYP3A4 protein] which results in increased metabolism of Midazolam (PMID 31756459)
- [[artemetin results in increased activity of CYP3A4 protein] which results in increased metabolism of Midazolam] which results in increased chemical synthesis of 1-hydroxymethylmidazolam (PMID 31756459)

Effects on cell and tissue processes:
- artemetin results in increased mitotic spindle checkpoint signaling, in Mammary Glands, Human, Cell Line, Tumor (PMID 26115782)
- artemetin results in increased negative regulation of microtubule polymerization, in Mammary Glands, Human, Cell Line, Tumor (PMID 26115782)
- artemetin results in increased positive regulation of cell death, in Mammary Glands, Human, Cell Line, Tumor (PMID 26115782)
